aerotaxis receptor Aer (aer, PA1561)

Organism: Pseudomonas aeruginosa PAO1
Location: Cytoplasmic Membrane
General function: signal transduction, aerotaxis, chemotaxis
Specific function: protein binding, signal transducer activity

Gene Ontology
Component: membrane
Function: protein binding; signal transducer activity
Process: signal transduction; aerotaxis; chemotaxis